1,2,3,4-tetrahydro-beta-carboline-3-carboxylic acid
Sus scrofa, Comparative Toxicogenomics Database, MeSH C054910

Effects on cell and tissue processes:
- [deoxynivalenol affects regulation of metabolic process] which results in decreased abundance of 1,2,3,4-tetrahydro-beta-carboline-3-carboxylic acid, in Serum (PMID 35307453)
